MNXR149038: reaction in the MetaNetX namespace

Reaction: Diacylglyceryl-2-aminoethylphosphonate (MNXM741459) = Diacylglyceryl-N-trimethyl-2-aminoethylphosphonate (MNXM741461)
Not balanced or not checked.
Compounds:
- Diacylglyceryl-2-aminoethylphosphonate (MNXM741459; keggC:C05675), C7H12NO7P*2, charge 0, SMILES [*]C(=O)OC[C@H](COP(=O)(O)CCN)OC([*])=O
- Diacylglyceryl-N-trimethyl-2-aminoethylphosphonate (MNXM741461; keggC:C05676), C10H19NO7P*2, charge 1, SMILES [*]C(=O)OC[C@H](COP(=O)(O)CC[N+](C)(C)C)OC([*])=O

The same reaction in each source database:
- KEGG R04923: Diacylglyceryl-2-aminoethylphosphonate <=> Diacylglyceryl-N-trimethyl-2-aminoethylphosphonate
